Gene cluster studied by experiment.
Organism: Bacteroides ovatus
Genome: AAXF02000051.1, 328985-336294
Loci: BACOVA_03556-BACOVA_03559
Evidence: microarray
PMID: 22205877

Genes in order:

BACOVA_03556, 1-3324 (+): transporter, TC 1.B.14.6.13
BACOVA_03557, 3340-4980 (+): transporter, TC 8.A.46.2.2
BACOVA_03558, 5005-6135 (+): CAZyme, GH18
BACOVA_03559, 6168-7310 (+): hypothetical protein

Together, these records describe host glycan degradation locus of Bacteroides ovatus (PUL0422).